Cell wall polysaccharide biosynthesis in Corynebacterium glutamicum (strain ATCC 13032 / DSM 20300 / JCM 1318 / BCRC 11384 / CCUG 27702 / LMG 3730 / NBRC 12168 / NCIMB 10025 / NRRL B-2784 / 534)

Class: Cell wall biogenesis

Member: Galactan 5-O-arabinofuranosyltransferase, gene aftA (Cgl0188), UniProt Q8NTW4, EC 2.4.2.46
  Adds an alpha-D-arabinofuranosyl group from trans,octacis-decaprenylphospho-beta-D-arabinofuranose at the 5-O-position of the eighth, tenth and twelfth galactofuranose unit of the galactofuranan chain of [beta-D-galactofuranosyl-(1->5)-beta-D-galactofuranosyl-(1->6)]14-beta-D-galactofuranosyl-(1->5)-beta-D-galactofuranosyl-(1->4)-alpha-L-rhamnopyranosyl-(1->3)-N-acetyl-alpha-D-glucosaminyl-diphospho-trans,octacis-decaprenol.
  Location: Cell membrane; Multi-pass membrane protein
  Function: Involved in the biosynthesis of the arabinogalactan (AG) region of the mycolylarabinogalactan-peptidoglycan (mAGP) complex, an essential component of the cell wall (PubMed:16595677). Catalyzes the addition of the first key arabinofuranosyl (Araf) residue from the sugar donor decaprenyl-phospho-arabinose (DPA) on the C-5 of a 6-linked galactofuranosyl (Galf) of the galactan domain, thus 'priming' the galactan for further elaboration by other arabinofuranosyltransferases (By similarity).
  Evidence for the pathway: experimental (PMID:16595677)
Member: Terminal beta-(1->2)-arabinofuranosyltransferase, gene aftB (Cgl2879), UniProt Q8NLR0, EC 2.4.2.-
  Location: Membrane; Multi-pass membrane protein
  Function: Involved in the biosynthesis of the arabinogalactan (AG) region of the mycolylarabinogalactan-peptidoglycan (mAGP) complex, an essential component of the cell wall. Catalyzes the transfer of arabinofuranosyl (Araf) residues from the sugar donor decaprenyl-phospho-arabinose (DPA) to the arabinan domain to form terminal beta-(1->2)-linked Araf residues, which marks the end point for AG arabinan biosynthesis before decoration with mycolic acids.
Member: Alpha-(1->3)-arabinofuranosyltransferase, gene aftC (Cgl1897), UniProt Q8NPB7, EC 2.4.2.47
  Adds an alpha-D-arabinofuranosyl group from trans,octacis-decaprenylphospho-beta-D-arabinofuranose at the 3-O-position of an alpha-(1->5)-arabinofuranan chain attached to a beta-(1->5)-galactofuranan chain.
  Location: Cell membrane; Multi-pass membrane protein
  Function: Involved in the biosynthesis of the arabinogalactan (AG) region of the mycolylarabinogalactan-peptidoglycan (mAGP) complex, an essential component of the corynebacterial cell wall. Catalyzes the addition of an arabinofuranosyl (Araf) residue from the sugar donor beta-D-arabinofuranosyl-1-monophosphoryldecaprenol (DPA) on the C-3 of an alpha-(1->5)-linked Araf from the arabinan backbone of AG.
  Evidence for the pathway: experimental (PMID:18627460)
Member: Decaprenyl-phosphate phosphoribosyltransferase, gene cg3189, UniProt Q8NLQ9, EC 2.4.2.45
  trans,octa-cis-decaprenyl phosphate + 5-phospho-alpha-D-ribose 1-diphosphate + H(+) => trans,octa-cis-decaprenylphospho-beta-D-ribofuranose 5-phosphate + diphosphate [RHEA:34067] PMID:18310020
  Cofactors: Mg(2+)
  Location: Cell inner membrane; Multi-pass membrane protein
  Function: Involved in the biosynthesis of decaprenylphosphoryl arabinose (DPA) a precursor for arabinan synthesis in mycobacterial cell wall biosynthesis (PubMed:18310020). Catalyzes the transfer of a 5-phosphoribosyl residue from phosphoribose diphosphate (PRPP) to decaprenyl phosphate (DP) to form decaprenylphosphoryl-5-phosphoribose (DPPR) (PubMed:18310020).
  Evidence for the pathway: curator inference (PMID:18310020)
Member: Alpha-(1->6)-mannopyranosyltransferase B, gene mptB (Cgl1566), UniProt Q8NQ73, EC 2.4.1.-
  Location: Membrane; Multi-pass membrane protein
  Function: Involved in the initiation of core alpha-(1->6) mannan biosynthesis of lipomannan (LM-A) and multi-mannosylated polymer (LM-B), extending triacylatedphosphatidyl-myo-inositol dimannoside (Ac1PIM2) and mannosylated glycolipid, 1,2-di-O-C16/C18:1-(alpha-D-mannopyranosyl)-(1->4)-(alpha-D-glucopyranosyluronic acid)-(1->3)-glycerol (Man1GlcAGroAc2), respectively. Catalyzes the addition of alpha-(1->6)-mannose residue.
